EC 6.1.1.13: D-alanine--poly(phosphoribitol) ligase

Other names: D-alanine: membrane acceptor ligase; D-alanine-activating enzyme; D-alanine-D-alanyl carrier protein ligase; D-alanine-membrane acceptor ligase; D-alanyl-poly(phosphoribitol) synthetase
Class: Ligases (EC 6.-.-.-) > Forming carbon-oxygen bonds (EC 6.1.-.-) > Ligases forming aminoacyl-tRNA and related compounds (EC 6.1.1.-)
Reaction catalysed:
- ATP + D-alanine + poly(ribitol phosphate) = AMP + diphosphate + O-D-alanyl-poly(ribitol phosphate)
Comments:
- A thioester bond is formed transiently between D-alanine and the sulfhydryl group of the 4'-phosphopantetheine cofactor of D-alanyl carrier protein during the activation of the alanine.
- Involved in the synthesis of teichoic acids.
